Reaction: ATP + 3-Deoxy-D-galactose <-> ADP + 3-Deoxy-D-galactose 1-phosphate (SABIO-RK)

Escherichia coli: galactokinase (EC 2.7.1.6), galK (P0A6T3). Source: Studies on the substrate specificity of Escherichia coli galactokinase (PMID 12816414).
  3-Deoxy-D-galactose + ATP => ADP + 3-Deoxy-D-galactose 1-phosphate; rate law Michaelis-Menten; recombinant; pH 7.5, 30 °C; Km(3-Deoxy-D-galactose) 0.0064 M, concentration(ATP) 0.01 M, concentration(3-Deoxy-D-galactose) 0 to 0.008 M, concentration(unknown compound) 5.6e-06 M, kcat 0.085 s^-1